Curated chemical-gene interactions, Comparative Toxicogenomics Database
Organism: Canis lupus familiaris

Effects on cell and tissue processes:
- the compound inhibits the reaction [Potassium Chloride results in increased vasoconstriction], in Coronary Vessels, Arteries (PMID 9369346)
- the compound results in increased vasoconstriction, in Coronary Vessels, Arteries (PMID 9369346)

Compound: 2-methylthio-ATP (MeSH C008501)
